Relations of Homo sapiens PCBP3-AS1 in Comparative Toxicogenomics Database, through Pathway Commons

PCBP3-AS1 is affected by malathion [PMID 37047231]; permethrin [PMID 37047231].